Relations of Homo sapiens PTPRD in Comparative Toxicogenomics Database, through Pathway Commons
Gene-to-gene relations here were derived automatically, often by joining two papers through a shared chemical. They need not mean that one gene acts on the other.

PTPRD changes the state of AHR [PMID 18180859, 27281273, 29724254, 32376357]; AR [PMID 12970580, 24555532, 27281273]; AREG [PMID 22820758, 23159501, 23548138, 27281273]; ATF6 [PMID 19675143, 20554909, 27281273]; BAK1 [PMID 27281273, 28189646]; BCL2L1 [PMID 27281273, 28189646]; BID [PMID 12576300, 17265450, 27281273]; CASP1 [PMID 27281273, 28814068, 30878009, 31313453, 31836503, 33159583 and 2 more]; CASP3 [PMID 16946128, 20554909, 26472149, 26867688, 27187980, 27281273 and 10 more]; CASP9 [PMID 19675143, 26867688, 27281273, 32985769, 34718062]; CCL2 [PMID 10359894, 10919993, 17618502, 20026096, 20801209, 21652769 and 4 more]; CCL5 [PMID 10359894, 10919993, 27281273, 32487172]; CDKN2A [PMID 27281273, 31551408]; CRP [PMID 19675143, 27281273]; CSF2 [PMID 10051702, 10645887, 11694458, 17618502, 19460412, 20801209 and 6 more]; CSF3 [PMID 20026096, 27281273]; CXCL1 [PMID 23638009, 25219656, 27281273, 27377055, 28555929, 31822346]; CXCL8 [PMID 10051702, 10359894, 10919993, 15744755, 17450221, 17618502 and 30 more]; CYP1A1 [PMID 18180859, 27281273, 29724254, 32376357]; DNMT1 [PMID 27281273, 31551408]; DNMT3B [PMID 27281273, 31551408]; EP300 [PMID 17395887, 27281273]; EREG [PMID 27281273, 29703138]; ESR1 [PMID 15253042, 27281273]; EZH2 [PMID 27281273, 31551408].
PTPRD changes the state of FGF2 [PMID 27281273, 31026735]; HSPA1A [PMID 19675143, 27281273]; IFNG [PMID 19159656, 27281273, 28253935, 29202419, 32620109]; IL10 [PMID 17618502, 23638009, 26588473, 27281273, 32620109]; IL13 [PMID 27281273, 32725971, 36549504]; IL17A [PMID 27281273, 31086988, 35670047]; IL18 [PMID 17630318, 27281273]; IL1A [PMID 21818627, 23962744, 27281273, 28341207, 29103985]; IL1B [PMID 15744755, 17618502, 18406506, 18700232, 20026096, 20801209 and 17 more]; IL24 [PMID 27281273, 29703138]; IL4 [PMID 19159656, 23618096, 27281273]; IL5 [PMID 26588473, 27281273, 32725971]; IL6 [PMID 11216681, 15744755, 17301066, 17450221, 17618502, 17630318 and 40 more]; IL7 [PMID 20026096, 27281273]; KDM2A [PMID 27281273, 31551408]; LYZ [PMID 27281273, 31301536]; MMP1 [PMID 19337515, 27281273, 29731195]; MMP2 [PMID 26179980, 27281273, 29559844]; MMP9 [PMID 27281273, 29716632, 35247514]; MUC5AC [PMID 27281273, 29787794]; NFKB1 [PMID 16890772, 27281273]; NOTCH1 [PMID 27281273, 33159583]; PARP1 [PMID 27187980, 27281273, 35303175]; PDGFB [PMID 27281273, 28189646]; PTGS2 [PMID 17395887, 27281273].
PTPRD changes the state of PTK2 [PMID 16946128, 17680010, 19573573, 22273695, 24139157, 26989813 and 2 more]; RELA [PMID 16890772, 21665565, 27281273]; TET1 [PMID 27281273, 31551408]; TGFA [PMID 22820758, 24555532, 27281273]; TGFB1 [PMID 11216681, 15744755, 27281273]; TIMP1 [PMID 27281273, 29716632, 31743964]; TNF [PMID 8886760, 10919993, 15613243, 15744755, 16705808, 17301066 and 26 more]; TSLP [PMID 18049884, 27281273, 31743964]; VEGFA [PMID 17630318, 27281273, 29703138, 31026735].
PTPRD has its expression controlled by NOG [PMID 27188386].
PTPRD is affected by 2,3,7,8-tetrachlorodibenzodioxine [PMID 22298810]; Aflatoxin B2 alpha [PMID 30157460]; CGP 52608 [PMID 28238834]; Delta(9)-tetrahydrocannabinol [PMID 29691375]; Heliotrine [PMID 26100227]; O-methyleugenol [PMID 32234424]; Senkirkine [PMID 26100227]; Vitamin E [PMID 19244175]; aflatoxin B1 [PMID 20106945, 27153756]; all-trans-retinoic acid [PMID 23724009]; aristolochic acid A [PMID 33212167]; benzo[a]pyrene [PMID 15034205, 19770486, 27901495, 30157460, 32234424]; benzo[e]pyrene [PMID 30157460]; bisphenol A [PMID 31601247]; butanal [PMID 26079696]; calcitriol [PMID 26485663]; dorsomorphin [PMID 27188386]; doxorubicin [PMID 19277126, 29803840]; geldanamycin [PMID 26705709]; irinotecan [PMID 15956246]; ivermectin [PMID 32959892]; methapyrilene [PMID 30157460]; nickel atom [PMID 24768652, 25583101]; pyrrolizidine alkaloid [PMID 26100227]; senecionine [PMID 26100227].
PTPRD is affected by silicon dioxide [PMID 23806026]; sodium arsenite [PMID 28589171]; temozolomide [PMID 31758290]; testosterone enanthate [PMID 17440010]; trichostatin A [PMID 26272509, 27188386]; valproic acid [PMID 23527032, 26272509, 27188386, 28001369, 29154799]; vorinostat [PMID 27188386].
PTPRD is in a complex with RORA.